Relations between molecules in a Homo sapiens pathway from NCI Pathway Interaction Database.
These relations were computed from reaction records, so a cited paper may support only one of the underlying steps.

- Each of BTRC, CUL1, SKP1 changes the state of CTNNB1 [PMID 10072378, 10074433, 10228155, 15473860, 16849322, 18929646 and 1 more].
- CSNK1A1 changes the state of APC [PMID 9312064, 9482734, 10023673, 10421629, 10488109, 10581160 and 12 more]; AXIN1 [PMID 9312064, 9482734, 10023673, 10196136, 10421629, 10488109 and 11 more]; CTNNB1 [PMID 9065402, 9312064, 9482734, 10023673, 10421629, 10488109 and 56 more].
- CSNK1D changes the state of APC [PMID 9312064, 9482734, 10023673, 10488109, 12000790, 12628243 and 2 more]; AXIN1 [PMID 9312064, 9482734, 10023673, 10488109, 12000790, 14966280].
- CSNK1E changes the state of APC [PMID 9312064, 9482734, 10023673, 10488109, 11487578, 12000790 and 4 more]; AXIN1 [PMID 9312064, 9482734, 10023673, 10488109, 12000790, 14966280].
- DVL1 changes the state of APC, AXIN1, CTNNB1 [PMID 9312064, 9482734, 10023673, 10421629, 10488109, 12000790 and 12 more].
- Each of DVL2, DVL3, LRP6 changes the state of APC, AXIN1, CTNNB1 [PMID 9312064, 9482734, 10023673, 10421629, 10488109, 12000790 and 10 more].
- Each of FZD5, GSK3A changes the state of APC, AXIN1 [PMID 9312064, 9482734, 10023673, 10488109, 12000790, 14966280].
- GSK3B changes the state of APC [PMID 9312064, 9482734, 10023673, 10421629, 10488109, 10581160 and 15 more]; AXIN1 [PMID 9312064, 9482734, 10023673, 10196136, 10421629, 10488109 and 13 more]; CTNNB1 [PMID 8666229, 9065402, 9233789, 9312064, 9482734, 9990852 and 126 more].
- WNT3A changes the state of APC, AXIN1 [PMID 9312064, 9482734, 10023673, 10421629, 10488109, 12000790 and 10 more]; CTNNB1 [PMID 9312064, 9482734, 10023673, 10421629, 10488109, 10652270 and 15 more].
- Each of BTRC, CUL1, SKP1 controls phosphorylation of APC [PMID 10074433, 10228155, 16849322, 18929646, 19061640].
- Each of CSNK1A1, CSNK1D, CSNK1E controls phosphorylation of CTNNB1 [PMID 9065402, 9312064, 9482734, 10023673, 10488109, 11955436 and 48 more].
- Each of DVL1, DVL2, DVL3, FZD5, LRP6, WNT3A controls phosphorylation of CTNNB1 [PMID 9312064, 9482734, 10023673, 10488109, 12000790, 14966280].
- GSK3A controls phosphorylation of CTNNB1 [PMID 9065402, 9312064, 9482734, 9990852, 10023673, 10488109 and 96 more].
- GSK3B controls phosphorylation of CTNNB1 [PMID 8666229, 9065402, 9233789, 9312064, 9482734, 9990852 and 117 more].
- Found in complexes with one another: AXIN1, DVL1, FZD5, GSK3A, LRP6, WNT3A [PMID 14681455, 14734786, 15972957, 22473993, 23169527, 25200911].
- Found in complexes with one another: AXIN1, DVL2, FZD5, GSK3B, LRP6, WNT3A [PMID 10906131, 11157977, 11818547, 14681455, 15972957, 23169527 and 3 more].
- Found in complexes with one another: AXIN1, DVL3, FZD5, GSK3A, LRP6, WNT3A.
- Found in complexes with one another: APC, AXIN1, CTNNB1, GSK3A [PMID 10906131, 11157977, 11818547, 14681455, 16188939, 23169527 and 2 more].
- Found in complexes with one another: DVL2, GSK3A.
- Found in complexes with one another: APC, AXIN2, CTNNB1, GSK3A [PMID 14681455, 23169527, 25200911].
- Found in complexes with one another: DVL1, GSK3B [PMID 15972957].
- Found in complexes with one another: DVL3, GSK3B.
- Found in complexes with one another: APC, AXIN2, CTNNB1, GSK3B [PMID 10906131, 11157977, 11818547, 14681455, 23169527, 25200911].
- Found in complexes with one another: BTRC, CUL1, SKP1 [PMID 9736735, 9990852, 10097128, 10230406, 10471509, 10644755 and 100 more].

Genes (18): APC, AXIN1, AXIN2, BTRC, CSNK1A1, CSNK1D, CSNK1E, CTNNB1, CUL1, DVL1, DVL2, DVL3, FZD5, GSK3A, GSK3B, LRP6, SKP1, WNT3A

Pathway: Degradation of beta catenin